Complex III assembly

Organism: Saccharomyces cerevisiae
Source: Reactome R-SCE-9865878; GO: mitochondrial respiratory chain complex III assembly (GO:0034551)

Assembly of the cytochrome c (cytochrome bc1) reductase (Complex III) was mainly investigated in yeast. Complex III consists of a dimer of 10 subunits: the catalytic core containing cytochrome b (Cytb), cytochrome c1 (Cytc1), and the Rieske protein (Rip1), as well as the additional subunits Cor1, Cor2, Qcr6, Qcr7, Qcr8, Qcr9, Qcr10 (reviewed in Ndi et al., 2018; Zara et al., 2022).
PMID: 29733856, 36142449

Steps in order:

(1) CYTB is translated
Reaction: CYTB mRNA (Q0105) [mitochondrial matrix] + CBP3:CBP6 [mitochondrial inner membrane] → CYTB:CBP3:CBP6 [mitochondrial inner membrane]
Enzyme or catalyst: CBP3:CBP6 [mitochondrial inner membrane], protein folding chaperone
Yeast cytochrome b (CYTB) mRNA gets translated by mitoribosomes. The chaperones CBP3 and CBP6 co-translationally bind to CYTB and help with folding inside the mitochondrial membrane (reviewed in Ndi et al., 2018; Zara et al., 2022).
Where:
  CBP3:CBP6 = complex of CBP3, CBP6
  CYTB:CBP3:CBP6 = complex of nascent CYTB (COB), CBP3:CBP6
PMID: 29733856, 36142449
Leads to: step 2

(2) CYTB binds heme and CBP4
Reaction: CBP4 + CYTB:CBP3:CBP6 + heme b → CYTB:heme:CBP3:CBP6:CBP4
Compartment: mitochondrial inner membrane
Heme is incorporated in nascent cytochrome b (CYTB), the exact mechanism being unknown. This first hemylation likely triggers a conformational change that favors the binding of CBP4 to CYTB. This binding of CBP4 stabilizes the bound heme and allows the subsequent second hemylation (reviewed in Ndi et al., 2018; Zara et al., 2022).
Where:
  CYTB:heme:CBP3:CBP6:CBP4 = complex of CBP4, CBP3:CBP6, CYTB:heme b
  CYTB:heme b = complex of heme b, nascent CYTB (COB)
PMID: 29733856, 36142449
Leads to: step 3

(3) CYTB binds second heme, QCR7, QCR8
Reaction: QCR8 + QCR7 + heme b + CYTB:heme:CBP3:CBP6:CBP4 → CBP3:CBP6 + holo-CYTB:QCR7:QCR8:CBP4
Compartment: mitochondrial inner membrane
Binding of the second heme to CYTB triggers the additional insertion of the QCR7 and QCR8 subunits, subsequently releasing the chaperones CBP3 and CBP6 (reviewed in Ndi et al., 2018; Zara et al., 2022).
Where:
  holo-CYTB:QCR7:QCR8:CBP4 = complex of QCR8, CBP4, QCR7, CYTB:2heme
  CYTB:2heme = complex of 2 heme b, nascent CYTB (COB)
PMID: 29733856, 36142449
Leads to: step 4

(4) CYTB:QCR7:QCR8 binds CYT1, COR1, COR2, QCR6
Reaction: CYT1:heme c + QCR6 + COR1 + QCR2 + holo-CYTB:QCR7:QCR8:CBP4 → Late core complex monomer + CBP4
Compartment: mitochondrial inner membrane
The early core complex CYTB:QCR7:QCR8 binds the Complex III subunits CYT1, COR1, COR2, QCR6, releasing CBP4 (reviewed in Ndi et al., 2018; Zara et al., 2022).
Where:
  CYT1:heme c = complex of heme c, CYT1
  heme c = ferroheme c(2-)
  Late core complex monomer = complex of QCR8, CYT1:heme c, QCR6, QCR7, CYTB:2heme, COR1, QCR2
PMID: 29733856, 36142449
Leads to: step 5

(5) Late core complex dimerizes
Reaction: 2 Late core complex monomer → Late core complex dimer
Compartment: mitochondrial inner membrane
The late core complex CYTB:CYT1:COR1:COR2:QCR6:QCR7:QCR8 forms a homodimer of about 500 kD weight (reviewed in Ndi et al., 2018; Zara et al., 2022).
Where:
  Late core complex dimer = complex of 2 Late core complex monomer
PMID: 29733856, 36142449
Leads to: step 6

(6) Late core complex dimer binds QCR9. QCR10, RIP1
Reaction: 2 RIP1:2Fe-2S + 2 QCR9 + 2 QCR10 + Late core complex dimer → Complex III
Compartment: mitochondrial inner membrane
Binding of QCR9, QCR10, and RIP1 to the late core complex dimer is the last step of yeast Complex III assembly (reviewed in Ndi et al., 2018; Zara et al., 2022).
Where:
  RIP1:2Fe-2S = complex of RIP1, 2Fe-2S
  Complex III = complex of 2 bc1 monomer
  bc1 monomer = complex of RIP1:2Fe-2S, QCR8, QCR9, CYT1:heme c, QCR6, QCR7, QCR10, CYTB:2heme, COR1, QCR2
PMID: 29733856, 36142449

Genes (14): CBP3, CBP4, CBP6, COB, COR1, CYT1, Q0105, QCR10, QCR2, QCR6, QCR7, QCR8, QCR9, RIP1